Pathway figure: Network with 11 herbs, 165 active ingredients, 110 intersection targets, and 8 signaling pathways
Paper: Molecular Targets and Associated Signaling Pathways of Jingshu Granules in Ovarian Cysts Based on Systemic Pharmacological Analysis. Jili Xu, et al. Biomed Res Int. 2021;2021:6660087. PMC7875638, F4
Text mining of the figure suggests these Homo sapiens genes: MMP2, MOS, HIRA, ABR, MPI

Caption: The network with 11 herbs, 165 active ingredients, 110 intersection targets, and 8 signaling pathways. Green circle, purple circle, red circle, and yellow circle represented the herb, active ingredient, intersection target, and signaling pathway, respectively. Black circle line represented 11 intersection targets in 8 signaling pathways.
